Reactions and enzymes of one metabolic pathway
- aspartate transaminase (EC 2.6.1.1) [Homo sapiens GOT1L1, GOT1, GOT2; Mus musculus Got1l1, Got1, Got2; Saccharomyces cerevisiae S288C AAT2, AAT1; Escherichia coli K-12 aspC; Arabidopsis thaliana ASP1, ASP2, ASP3, ASP4, ASP5, PAT; Bacillus subtilis subsp. subtilis str. 168 aspB, yhdR]; alanine transaminase (EC 2.6.1.2) [Homo sapiens GPT, GPT2; Mus musculus Gpt, Gpt2; Saccharomyces cerevisiae S288C ALT1; Escherichia coli K-12 alaA, alaC; Arabidopsis thaliana ALAAT1, ALAAT2, GGAT1, GGAT2]; diiodotyrosine transaminase (EC 2.6.1.24); tryptophan transaminase (EC 2.6.1.27) [Arabidopsis thaliana ISS1, TAA1, TAR1, TAR2]; 2-aminoadipate transaminase (EC 2.6.1.39) [Homo sapiens AADAT; Mus musculus Aadat; Saccharomyces cerevisiae S288C ARO8]; branched-chain-amino-acid transaminase (EC 2.6.1.42) [Homo sapiens BCAT1, BCAT2; Mus musculus Bcat1, Bcat2; Saccharomyces cerevisiae S288C BAT1, BAT2; Escherichia coli K-12 ilvE; Arabidopsis thaliana BCAT1, BCAT2, BCAT3, BCAT5, BCAT6; Bacillus subtilis subsp. subtilis str. 168 ilvE, ilvK]; dihydroxyphenylalanine transaminase (EC 2.6.1.49); tyrosine transaminase (EC 2.6.1.5) [Homo sapiens TAT; Mus musculus Tat; Arabidopsis thaliana ISS1, TAT]; aromatic-amino-acid transaminase (EC 2.6.1.57) [Saccharomyces cerevisiae S288C ARO8, ARO9; Escherichia coli K-12 tyrB]; kynurenine-oxoglutarate transaminase (EC 2.6.1.7) [Homo sapiens AADAT, GOT2, KYAT1, KYAT3; Mus musculus Aadat, Got2, Kyat1, Kyat3; Saccharomyces cerevisiae S288C ARO9, BNA3]; glutamate-prephenate aminotransferase (EC 2.6.1.79) [Arabidopsis thaliana PAT]; histidinol-phosphate transaminase (EC 2.6.1.9) [Saccharomyces cerevisiae S288C HIS5; Escherichia coli K-12 hisC; Arabidopsis thaliana HISN6A, HISN6B; Bacillus subtilis subsp. subtilis str. 168 hisC]: L-tyrosine + 2-oxoglutarate = 4-hydroxyphenylpyruvate + L-glutamate
   note: natural substrates
   ids: KEGG R00734; MetaCyc TYROSINE-AMINOTRANSFERASE-RXN; SABIO-RK 1097; BRENDA BR47696
- 4-hydroxyphenylpyruvate oxidase (EC 1.2.3.13): 2 4-hydroxyphenylpyruvate + O2 = 2 4-hydroxyphenylacetate + 2 CO2
   note: natural substrates
   ids: KEGG R00042; MetaCyc 1.2.3.13-RXN; BRENDA BR29429
Gene names in square brackets are Swiss-Prot proteins with that EC number.

Pathway: L-tyrosine degradation II (MetaCyc pathway; reactions matched in BKMS-react)